A KEGG ortholog group

## Reactions catalysed
- 3-Oxo-4,17-pregnadiene-20-carboxyl-CoA + H2O <=> 17-Hydroxy-3-oxo-4-pregnene-20-carboxyl-CoA (R13473)

## Pathways
- Steroid degradation (map00984)
- Microbial metabolism in diverse environments (map01120)

This ortholog is 3-oxo-4,17-pregnadiene-20-carboxyl-CoA hydratase alpha subunit.
KEGG ortholog K25621
Symbol: chsH2
EC: 4.2.1.-

## Genes in model organisms
- Mycobacterium tuberculosis H37Rv: Rv3542c

## Cross-references
- COG: COG1545

## References
- Thomas ST et al. Pathway profiling in Mycobacterium tuberculosis: elucidation of cholesterol-derived catabolite and enzymes that catalyze its metabolism. J Biol Chem 286:43668-78 (2011) PMID:22045806
- Yang M et al. A distinct MaoC-like enoyl-CoA hydratase architecture mediates cholesterol catabolism in Mycobacterium tuberculosis. ACS Chem Biol 9:2632-45 (2014) PMID:25203216
